progesterone 11alpha-monooxygenase
Rhea reaction RHEA:86091

Enzyme classification: EC 1.14.14.197, progesterone 11alpha-monooxygenase
Equation: testosterone + reduced [NADPH--hemoprotein reductase] + O2 = 11alpha-hydroxytestosterone + oxidized [NADPH--hemoprotein reductase] + H2O + H(+)
Participants:
- testosterone: CHEBI:17347; formula C19H28O2, charge 0; SMILES C[C@]12CC[C@H]3[C@@H](CCC4=CC(=O)CC[C@@]43C)[C@@H]1CC[C@@H]2O
- reduced [NADPH--hemoprotein reductase]: GENERIC:11964; reactive part FMNH2 (CHEBI:57618)
- O2 [dioxygen]: CHEBI:15379; formula O2, charge 0; SMILES O=O
- 11alpha-hydroxytestosterone [11alpha,17beta-Dihydroxyandrost-4-en-3-one]: CHEBI:79808; formula C19H28O3, charge 0; SMILES C[C@]12C[C@@H](O)[C@H]3[C@@H](CCC4=CC(=O)CC[C@@]43C)[C@@H]1CC[C@@H]2O
- oxidized [NADPH--hemoprotein reductase]: GENERIC:11965; reactive part FMN (CHEBI:58210)
- H2O [water]: CHEBI:15377; formula H2O, charge 0; SMILES O
- H(+) [hydron]: CHEBI:15378; formula H, charge 1; SMILES [H+]
Reaction SMILES (left to right): [H][C@@]12CCC3=CC(=O)CC[C@]3(C)[C@@]1([H])CC[C@]1(C)[C@@H](O)CC[C@@]21[H].CC1=C(C)C=C2C(=C1)NC1=C(NC(=O)NC1=O)N2C[C@H](O)[C@H](O)[C@H](O)COP(=O)([O-])[O-].O=O>>[H][C@@]12CCC3=CC(=O)CC[C@]3(C)[C@@]1([H])[C@H](O)C[C@]1(C)[C@@H](O)CC[C@@]21[H].CC1=C(C)C=C2C(=C1)/N=C1/C(=O)[N-]C(=O)N=C1N2C[C@H](O)[C@H](O)[C@H](O)COP(=O)([O-])[O-].[H]O[H].[H+]
Status: approved, chemically balanced.
Specific form of: a steroid + reduced [NADPH--hemoprotein reductase] + O2 = a 11alpha-hydroxy steroid + oxidized [NADPH--hemoprotein reductase] + H2O + H(+) (RHEA:86087)

Literature: PMID:20850485
